Derlin-2/3
KEGG ortholog K13989
Symbol: DERL2_3

[Pathways]
  Protein processing in endoplasmic reticulum (map04141)

[Genes in model organisms]
  Homo sapiens (human): DERL2, DERL3
  Mus musculus (house mouse): Derl2, Derl3
  Drosophila melanogaster (fruit fly): Der-2
  Caenorhabditis elegans (nematode): der-2
  Saccharomyces cerevisiae (budding yeast): DER1, DFM1
  Arabidopsis thaliana (thale cress): DER2.2, DER2.1, DER1
  Rattus norvegicus (rat): Derl2, Derl3
  Danio rerio (zebrafish): derl3, derl2
  Schizosaccharomyces pombe (fission yeast): SPOM_SPAC1687.17C
  Oryza sativa japonica (Japanese rice): DER2, B1007D10.4

[References]
  Oda Y et al. Derlin-2 and Derlin-3 are regulated by the mammalian unfolded protein response and are required for ER-associated degradation. J Cell Biol 172:383-93 (2006) doi:10.1083/jcb.200507057
  Goder V et al. The ER-associated degradation component Der1p and its homolog Dfm1p are contained in complexes with distinct cofactors of the ATPase Cdc48p. FEBS Lett 582:1575-80 (2008) doi:10.1016/j.febslet.2008.03.056
